MNXR155750: Digalactosyl-diacylglycerol galactohydrolase (20:5(5Z,8Z,11Z,14Z,17Z)/16:1(9Z))

Reaction: Digalactosyl-diacylglycerol(20:5(5Z,8Z,11Z,14Z,17Z)/16:1(9Z)) + H2O = 1,2-Diacyl-3-O-galactosyl-sn-glycerol(20:5(5Z,8Z,11Z,14Z,17Z)/16:1(9Z)) + D-Galactose
Not balanced or not checked.
Compounds:
- Digalactosyl-diacylglycerol(20:5(5Z,8Z,11Z,14Z,17Z)/16:1(9Z)) (MNXM1092845; biggM:dgdg205n31619Z)
- H2O (WATER; mnx:WATER), H2O, charge 0, SMILES [H]O[H]
- 1,2-Diacyl-3-O-galactosyl-sn-glycerol(20:5(5Z,8Z,11Z,14Z,17Z)/16:1(9Z)) (MNXM1093378; biggM:mgdg205n31619Z)
- D-Galactose (MNXM1364488; biggM:gal), C6H12O6, charge 0, SMILES OC[C@H]1O[C@H](O)[C@H](O)[C@@H](O)[C@H]1O

The same reaction in each source database:
- BiGG DGDGGH_EPA_HDE_c (Digalactosyl-diacylglycerol galactohydrolase (20:5(5Z,8Z,11Z,14Z,17Z)/16:1(9Z))): D-Galactose + 1,2-Diacyl-3-O-galactosyl-sn-glycerol(20:5(5Z,8Z,11Z,14Z,17Z)/16:1(9Z)) = H2O H2O + Digalactosyl-diacylglycerol(20:5(5Z,8Z,11Z,14Z,17Z)/16:1(9Z))
